TRAK1 (trafficking protein, kinesin binding 1)
Signalling relations curated in SPIKE. Organism: Homo sapiens.

- Interacts with: SKIL (Y2H) [PMID 15231748]; RHOT1 (IP) [PMID 16630562]; RHOT2 (IP) [PMID 16630562]; IFT54 (Y2H) [PMID 17043677, 17145710]